Febuxostat
Mus musculus, Comparative Toxicogenomics Database, MeSH D000069465

Interactions in context:
- Febuxostat inhibits the reaction [[myelin oligodendrocyte glycoprotein (35-55) co-treated with Freund's Adjuvant] results in decreased expression of GOT2 mRNA] (PMID 29107957)
- Febuxostat inhibits the reaction [[myelin oligodendrocyte glycoprotein (35-55) co-treated with Freund's Adjuvant] results in decreased expression of GOT2 protein] (PMID 29107957)

Effects on cell and tissue processes:
- Febuxostat inhibits the reaction [Rotenone results in increased negative regulation of ATP biosynthetic process], in Neural Stem Cells, Cell Line, Tumor (PMID 29107957)
- GOT2 protein promotes the reaction [Febuxostat inhibits the reaction [Rotenone results in increased negative regulation of ATP biosynthetic process]], in Neural Stem Cells, Cell Line, Tumor (PMID 29107957)
